high molecular weight acid phosphatase (EC 3.1.3.2): catalytic mechanism

High molecular weight acid phosphatases (HAPs) form a subclass of phosphomonoesterases which are found in locations as diverse as wheat germ, mammalian prostate tissue, and as extracellular or periplasmic enzymes in fungi and bacteria. These proteins act as non-specific tyrosine phosphatase that dephosphorylate a diverse number of substrates under acidic conditions (pH 4-6) including alkyl, aryl, and acyl orthophosphate monoesters and phosphorylated proteins. They have also been shown to have lipid phosphatase activity. In mammals they have been shown to inactivate lysophosphatidic acid in seminal plasma. In the fungus Aspergillus ficuum the homologous phytase is essential in metabolising phytate, the major phosphorous storage form in plant seeds. The HAPs have a distinct mechanism from other acid phosphatases; they retain the configuration of the substrate phosphorous atom while the purple acid phosphatases reverse it, and use a phospho-histidine intermediate. Evidently nature has 'discovered' multiple ways of catalysing this important reaction.
Reference protein: Prostatic acid phosphatase, Acp3 (P20646) of Rattus norvegicus (Rat)
Reaction: water (CHEBI:15377) + phosphate monoester dianion (CHEBI:67140) => alcohol (CHEBI:30879) + hydrogenphosphate (CHEBI:43474)

Catalytic residues:
- Arg42 (Arg11 in PDB 1rpt chain A, CATH 3.40.50.1240): electrostatic stabiliser
- His43 (His12 in PDB 1rpt chain A, CATH 3.40.50.1240): covalent catalysis
- Arg46 (Arg15 in PDB 1rpt chain A, CATH 3.40.50.1240): electrostatic stabiliser
- Arg110 (Arg79 in PDB 1rpt chain A, CATH 3.40.50.1240): electrostatic stabiliser
- Tyr288 (His257 in PDB 1rpt chain A, CATH 3.40.50.1240): electrostatic stabiliser
- Asp289 (Asp258 in PDB 1rpt chain A, CATH 3.40.50.1240): electrostatic stabiliser, proton shuttle (general acid/base)

Mechanism proposal 1 (rating 3 of 3): Hydrolysis is effected in two steps, starting with a nucleophilic attack of the enzyme on the phosphate group of the substrate to produce an enzyme-phosphate adduct. The phosphorylated residue has been identified as His12 (numbering from rat enzyme) and Asp258 protonates the leaving group of the substrate. The second step involves the attack of water on the phosphorous atom to release inorganic phosphate from the enzyme, in such a way as to return to the original configuration of the phosphorous atom. Crystal structures with vanadate, a believed transition state analogue, indicate that positively charged His and Arg residues in the active site are involved in correctly orientating the phosphate group and transition state stabilisation.
Step 1. 
References: Crystal structures of rat acid phosphatase complexed with the transition-state analogs vanadate and molybdate. Implications for the reaction mechanism (PMID:8168503); Crystal structure of phytase from Aspergillus ficuum at 2.5 Å resolution (PMID:9164457); Three-dimensional structure of rat acid phosphatase. (PMID:8334986); New insights into the catalytic mechanism of histidine phosphatases revealed by a functionally essential arginine residue within the active site of the Sts phosphatases (PMID:23565972); Crystal Structures of the Histidine Acid Phosphatase from Francisella tularensis Provide Insight into Substrate Recognition (PMID:19836403)
